Regulon: CalR regulon
Organism: Shewanella denitrificans OS217
Source: RegPrecise 3
Regulator type: Transcription factor
Regulation mode: repressor
Size: 2 genes in 1 operons
Method: comparative genomics reconstruction; positions are relative to the first gene's start codon
Biological process: Utilization of aromatic compounds
Regulator family: TetR
Regulator locus tag: Sden_0974
Regulog: CalR - Shewanellaceae

Regulated operons:
- calB-calR. Site: ACCCGACTGATTAGTCGGTT at -45 (score 6.8). Genes: calB (Sden_0975): Probable coniferyl aldehyde dehydrogenase (EC 1.2.1.68); calR (Sden_0974): Transcriptional regulator, TetR family.
